Text mining of the figure suggests these Homo sapiens genes: ATP7B, ATP7A, ATOX1, CCS, COX17

Caption: Copper, taken up via CTR1 (red) is transferred to chaperones ATOX1, CCS and COX17, which ferry it (black dash arrows) to ATP7A/B (blue) in the Golgi, to Cu–Zn superoxide dismutase (magenta) in the cytosol and to cytochrome c oxidase (green) in the mitochondria, respectively. In the Golgi, ATP7A/B load Cu on newly synthetized cuproenzymes (orange ball), which traffic along the biosynthetic pathway (orange arrow). Significant increase in intracellular Cu induces export of ATP7A/B (blue arrow) towards post-Golgi compartments and plasma membrane where ATP7A/B drive the efflux of excessive Cu from the cell. Solid black arrows indicate Cu translocation across the membrane.
Paper: GOLGI IN COPPER HOMEOSTASIS: A VIEW FROM THE MEMBRANE TRAFFICKING FIELD. Roman Polishchuk, et al. Histochem Cell Biol. ;140(3):285-295. PMC3977151, Fig. 1
Pathway figure: GOLGI IN COPPER HOMEOSTASIS: A VIEW FROM THE MEMBRANE TRAFFICKING FIELD
